AT1G31670
Organism: Arabidopsis thaliana

Receptors in cell-cell communication lists:
AT1G24140: listed by PlantPhoneDB; from STRING
AT1G59970: listed by PlantPhoneDB; from STRING
AT1G72180: listed by PlantPhoneDB; from literature
AT2G45040: listed by PlantPhoneDB; from STRING
AT4G16640: listed by PlantPhoneDB; from STRING
MMP: listed by PlantPhoneDB; from STRING
XIP1: listed by PlantPhoneDB; from literature